EC 3.1.1.3: triacylglycerol lipase (BRENDA) (part 15 of 23)
Reaction: triacylglycerol + H2O = diacylglycerol + a carboxylate

Protein in Bacillus licheniformis: studied in [Chakraborty 2008a, Chakraborty 2008b]
Substrates and products in Bacillus licheniformis: 4-nitrophenyl palmitate + H2O -> 4-nitrophenol + palmitate [Chakraborty 2008a]; glyceryl trioleate + 3 H2O -> glycerol + 3 oleate (14% activity compared to glyceryl tributyrate) [Chakraborty 2008a]; tributyrin + 3 H2O -> glycerol + 3 butyrate (100% activity) [Chakraborty 2008a]; trilaurin + 3 H2O -> glycerol + 3 laurate (66% activity compared to glyceryl tributyrate) [Chakraborty 2008a]; triolein + H2O -> 1,2-diolein + oleate [Chakraborty 2008a]; tripalmitin + 3 H2O -> glycerol + 3 palmitate (42% activity compared to glyceryl tributyrate) [Chakraborty 2008a]; tristearin + 3 H2O -> glycerol + 3 stearate (31% activity compared to glyceryl tributyrate) [Chakraborty 2008a]; sardine oil + H2O -> ? (the lipase is used for hydrolysis of triacylglycerol in sardine oil to enrich DELTA5-polyunsaturated fatty acids namely, arachidonic acid and eicosapentaenoic acid) [Chakraborty 2008b]
Metals and ions in Bacillus licheniformis: Ca2+ (the catalytic activity is enhanced by Ca2+ (18%) at 30 mM and higher concentrations) [Chakraborty 2008a]; Mg2+ (the catalytic activity is enhanced by Mg2+ (12%) at 30 mM and higher concnetrations) [Chakraborty 2008a]
Activators (+) in Bacillus licheniformis: sorbitol (a combination of Ca2+ and sorbitol induces a synergistic effect on the activity of lipase with a significantly high residual activity (100%), even after 45 min, as compared to 91.5% when incubated with Ca2+ alone) [Chakraborty 2008a]
Inhibitors (-) in Bacillus licheniformis: 2-mercaptoethanol [Chakraborty 2008a]; acetonitrile (inhibitory at 5% (v/v)) [Chakraborty 2008a]; chloroform (inhibitory at 3% (v/v)) [Chakraborty 2008a]; Co2+ (82.7% inhibition at 50 mM) [Chakraborty 2008a]; Cu2+ (31% inhibition at 10 mM) [Chakraborty 2008a]; EDTA (significant inhibition at 70 mM) [Chakraborty 2008a]; ethyl acetate (inhibitory at 8% (v/v)) [Chakraborty 2008a]; Fe2+ (33% inhibition at 10 mM) [Chakraborty 2008a]; Hg2+ (72% inhibition at 70 mM) [Chakraborty 2008a]; Na+ has no significant effect on the enzyme activity; the activity is strongly affected by the thiol inhibitor N-bromosuccinimide [Chakraborty 2008a]; phenylmethylsulfonyl fluoride (completely inactivates the original lipase at 70 mM) [Chakraborty 2008a]; Zn2+ (69.1% inhibition at 50 mM) [Chakraborty 2008a]
KM in Bacillus licheniformis: 9.3 mM for triolein (at 45°C) [Chakraborty 2008a]; 12 mM for tristearin (at 45°C) [Chakraborty 2008a]; 15 mM for tripalmitin (at 45°C) [Chakraborty 2008a]; 22 mM for trilaurin (at 45°C) [Chakraborty 2008a]; 29 mM for 4-nitrophenyl palmitate (at 45°C) [Chakraborty 2008a]; 34 mM for tributyrin (at 45°C) [Chakraborty 2008a]
Subunits in Bacillus licheniformis: monomer (1 * 74800, non-denaturing PAGE) [Chakraborty 2008a]
Molecular weight in Bacillus licheniformis: 74800 Da (apparent molecular mass, non-denaturing PAGE) [Chakraborty 2008a]; 74800 Da (SDS-PAGE) [Chakraborty 2008b]
pH optimum in Bacillus licheniformis: 8 [Chakraborty 2008a]
pH range in Bacillus licheniformis: 6-10 [Chakraborty 2008a]
Temperature optimum in Bacillus licheniformis: 45 °C [Chakraborty 2008a]
pH stability in Bacillus licheniformis: 3-11 (67.9% activity at pH 9.0, 22.6% activity at pH 10.0, the activity is reduced drastically at pH 5.0 (15.5%) and is 1.94% of the maximum at pH 11.0, the enzyme is inactivated at acidic pH (4.0) losing 97.0% of its original activity, at pH 3.0, the enzyme loses about 99.7% of its initial activity) [Chakraborty 2008a]
Thermal stability in Bacillus licheniformis: 45-65 °C (half-lives of 82 min at 45°C and 48 min at 55°C, the activity is reduced to 63.9% of its original value in 20 min at 50°C, the enzyme retains 81.9% of the residual activity after 60 min of incubation at 45°C, and 69.3% after 2 h, at higher temperatures, e.g. 50 and 55°C, the lipase exhibits 69% and 59% of the maximum activity after 1 h of incubation, and 43% and 32% of the residual activity after 2 h of incubation, lipase exhibits significant activity even at 65°C (48% of the residual activity) after 1 h of incubation) [Chakraborty 2008a]
Organic solvents in Bacillus licheniformis: isopropanol (relative activity of 62% is apparent in the presence of 1% (v/v) isopropanol) [Chakraborty 2008a]; Methanol (relative activity of 71% is apparent in the presence of 1% (v/v) methanol) [Chakraborty 2008a]
Purification in Bacillus licheniformis: ammonium sulfate fractionation, ethanol/ether precipitation, dialysis, Amberlite IRA 410 chromatography, and Sephadex G 100 gel filtration [Chakraborty 2008a]; Amberlite IRA 410 (Cl-) chromatography and Sephadex G-100 gel filtration [Chakraborty 2008b]
Names used in Bacillus licheniformis: triacylglycerol acyl hydrolase [Chakraborty 2008a, Chakraborty 2008b]

Protein in Micrococcus sp.: studied in [Fernandez 2004]
Substrates and products in Micrococcus sp.: alpha-naphthyl butyrate + H2O -> alpha-naphthol + butyrate (preferred substrate) [Fernandez 2004]; alpha-naphthyl caprylate + H2O -> alpha-naphthol + caprylate (58% of the activity with the alpha-isomer) [Fernandez 2004]; alpha-naphthyl laurate + H2O -> alpha-naphthol + laurate [Fernandez 2004]; alpha-naphthyl stearate + H2O -> alpha-naphthol + stearate (equally active with both isomers) [Fernandez 2004]; beta-naphthyl butyrate + H2O -> beta-naphthol + butyrate (58% of the activity with the alpha-isomer) [Fernandez 2004]; beta-naphthyl caprylate + H2O -> beta-naphthol + caprylate [Fernandez 2004]; beta-naphthyl laurate + H2O -> beta-naphthol + laurate (62.5% of the activity with the alpha-isomer) [Fernandez 2004]; beta-naphthyl stearate + H2O -> beta-naphthol + stearate (equally active with both isomers) [Fernandez 2004]; the enzyme hydrolyzes alpha-naphthyl esters of fatty acid with chain lengths from C4 to C18 [Fernandez 2004]; tributyrin + H2O -> dibutyrin + butyrate (best substrate) [Fernandez 2004]; tricaprylin + H2O -> dicaprylin + caprylate [Fernandez 2004]; trilaurin + H2O -> dilaurin + laurate [Fernandez 2004]
Metals and ions in Micrococcus sp.: not affected by Mg2+, Ca2+, K+, Na+ [Fernandez 2004]
Inhibitors (-) in Micrococcus sp.: 2-mercaptoethanol (strong inhibition) [Fernandez 2004]; Co2+ [Fernandez 2004]; Cu2+ [Fernandez 2004]; cysteine [Fernandez 2004]; dithiothreitol (strong inhibition) [Fernandez 2004]; EDTA (strong inhibition) [Fernandez 2004]; Fe2+ [Fernandez 2004]; Mn2+ (slight inhibition) [Fernandez 2004]; no inhibition by PMSF, E-64, 1,10-phenanthroline, and tosyllysylchloromethyl ketone [Fernandez 2004]; NaCl (loss of 50% activity at 7.5%) [Fernandez 2004]; Ni2+ [Fernandez 2004]; Zn2+ [Fernandez 2004]
KM in Micrococcus sp.: 0.06 mM for alpha-naphthyl caprylate (pH 7.5, 30°C) [Fernandez 2004]; 0.08 mM for alpha-naphthyl butyrate (pH 7.5, 30°C) [Fernandez 2004]; 0.6 mM for tricaprylin (pH 7.5, 30°C) [Fernandez 2004]; 5 mM for tributyrin (pH 7.5, 30°C) [Fernandez 2004]
Specific activity in Micrococcus sp.: 239.5 µmol/min/mg (purified enzyme) [Fernandez 2004]
Localisation in Micrococcus sp.: extracellular (secretion to the culture medium) [Fernandez 2004]
Subunits in Micrococcus sp.: x * 44600, SDS-PAGE [Fernandez 2004]
Molecular weight in Micrococcus sp.: 44600 Da (x * 44600, SDS-PAGE) [Fernandez 2004]
pH optimum in Micrococcus sp.: 7.5 [Fernandez 2004]
pH range in Micrococcus sp.: 6-8.5 (rapid decrease in activity below pH 6.0 and above pH 8.5) [Fernandez 2004]
Temperature optimum in Micrococcus sp.: 30 °C [Fernandez 2004]
Thermal stability in Micrococcus sp.: 20-40 °C (80% remaining activity) [Fernandez 2004]; 50 °C (5 min, 50% remaining activity) [Fernandez 2004]; 60-70 °C (less than 20% activity after 2 min) [Fernandez 2004]
Purification in Micrococcus sp.: from culture supernatant to homogeneity, 296fold [Fernandez 2004]
Names used in Micrococcus sp.: tributyrin esterase [Fernandez 2004]

Protein in Amycolatopsis mediterranei: studied in [Dheeman 2011]
Substrates and products in Amycolatopsis mediterranei: 4 triolein + H2O -> 6 oleic acid + 1,3-diolein + 1,2-diolein + 1-monoolein + 2-monoolein (about 115% activity compared to olive oil; product: oleic acid is the major product) [Dheeman 2011]; 4-nitrophenyl acetate + H2O -> 4-nitrophenol + acetate (about 88% activity compared to 4-nitrophenyl palmitate) [Dheeman 2011]; 4-nitrophenyl butyrate + H2O -> 4-nitrophenol + butyrate (about 90% activity compared to 4-nitrophenyl palmitate) [Dheeman 2011]; 4-nitrophenyl caproate + H2O -> 4-nitrophenol + caproate (second-highest hydrolysis rate, about 95% activity compared to 4-nitrophenyl palmitate) [Dheeman 2011]; 4-nitrophenyl caprylate + H2O -> 4-nitrophenol + caprylate (highest hydrolysis rate, about 90% activity compared to 4-nitrophenyl palmitate) [Dheeman 2011]; 4-nitrophenyl laurate + H2O -> 4-nitrophenol + laurate (about 60% activity compared to 4-nitrophenyl palmitate) [Dheeman 2011]; 4-nitrophenyl myristate + H2O -> 4-nitrophenol + myristate (about 30% activity compared to 4-nitrophenyl palmitate) [Dheeman 2011]; 4-nitrophenyl palmitate + H2O -> 4-nitrophenol + palmitate (the purified enzyme is most active toward 4-nitrophenyl palmitate (100% activity)) [Dheeman 2011]; isoamyl alcohol + acetic acid -> isoamyl acetate (after 72 h of reaction a conversion yield of 34.4% and 16.2% of isoamyl acetate is obtained using cellite-immobilized and free enzyme, respectively) [Dheeman 2011]; the enzyme also uses olive oil (100% activity), corn oil (about 85% activity), castor oil (about 80% activity), sunflower oil (about 95% activity), rape seed oil (about 85% activity), linseed oil (about 75% activity), cotton seed (about 90% activity), and jojoba oil (about 83% activity) as substrates [Dheeman 2011]; trilinolein + H2O -> ? (about 105% activity compared to olive oil) [Dheeman 2011]; trilinolenin + H2O -> ? (about 100% activity compared to olive oil) [Dheeman 2011]; trioctanoin + H2O -> ? (about 59% activity compared to olive oil) [Dheeman 2011]; tripalmitin + H2O -> ? (about 45% activity compared to olive oil) [Dheeman 2011]; tristearin + H2O -> ? (about 38% activity compared to olive oil) [Dheeman 2011]; trivaccinin + H2O -> ? (about 78% activity compared to olive oil) [Dheeman 2011]
Activators (+) in Amycolatopsis mediterranei: ascorbic acid (124.4% activity at 1 mM) [Dheeman 2011]; beta-mercaptoethanol (136.4% activity at 1 mM) [Dheeman 2011]; Digitonin (142.5% activity at 1 mM) [Dheeman 2011]; dithiothreitol (147.6% activity at 1 mM) [Dheeman 2011]; sodium deoxycholate (241.3% activity at 1 mM) [Dheeman 2011]
Inhibitors (-) in Amycolatopsis mediterranei: 1-ethyl-3-(3-dimethylaminopropyl) carbodiimide (complete inhibition at 5 mM) [Dheeman 2011]; capric acid (89.7% residual activity at 1 mM) [Dheeman 2011]; diethyldicarbonate (complete inhibition at 5 mM) [Dheeman 2011]; Hg2+ (Hg2+ shows the highest reduction in enzyme activity by 83.3% at 1 mM) [Dheeman 2011]; not affected by EDTA, sodium citrate, SDS, myristic acid, palmitic acid, and urea (6.0 M). The enzyme is not inhibited by iodoacetate, citraconic anhydride, phenylglyoxal, and N-acetylimidazole [Dheeman 2011]; N-bromosuccinimide (34.4% residual activity at 5 mM) [Dheeman 2011]; phenylmethylsulfonyl fluoride (11.6% residual activity at 5 mM) [Dheeman 2011]
KM in Amycolatopsis mediterranei: 0.099 mM for 4-nitrophenyl palmitate (pH 8.0, 60°C) [Dheeman 2011]
kcat in Amycolatopsis mediterranei: 1468 s-1 for 4-nitrophenyl palmitate (apparent value, in 50 mM Tris-HCl buffer, at pH 8.0, 60°C) [Dheeman 2011]
Specific activity in Amycolatopsis mediterranei: 1.96 µmol/min/mg (enzyme from culture filtrate, using 4-nitrophenyl palmitate as substrate, at pH 8.0 and 60°C) [Dheeman 2011]; 781.6 µmol/min/mg (enzyme after 398.79fold purification, using 4-nitrophenyl palmitate as substrate, at pH 8.0 and 60°C) [Dheeman 2011]
Subunits in Amycolatopsis mediterranei: x * 33000, SDS-PAGE [Dheeman 2011]
Molecular weight in Amycolatopsis mediterranei: 33000 Da (x * 33000, SDS-PAGE) [Dheeman 2011]
pH optimum in Amycolatopsis mediterranei: 8 [Dheeman 2011]
pH range in Amycolatopsis mediterranei: 7-9 (the activity is not much affected at pH 7.0 and 9.0 where it shows around 90% of relative activity) [Dheeman 2011]
Temperature optimum in Amycolatopsis mediterranei: 60 °C [Dheeman 2011]
pH stability in Amycolatopsis mediterranei: 6-9 (the purified enzyme is stable in the pH range 6.0-9.0 retaining more than 95% of relative activity after 24 h of incubation) [Dheeman 2011]
Thermal stability in Amycolatopsis mediterranei: 50-60 °C (the purified enzyme is most stable at 50-60°C retaining 100% activity after 3 h) [Dheeman 2011]
Purification in Amycolatopsis mediterranei: ammonium sulfate precipitation, Q Sepharose column chromatography, and Toyopearl phenyl-650M column chromatography (398fold purification with 36% final recovery) [Dheeman 2011]
Names used in Amycolatopsis mediterranei: lipase [Dheeman 2011]

Protein in Cephaloleia presignis: studied in [Arreguin-Espinosa 2000]
Substrates and products in Cephaloleia presignis: 4-nitrophenyl acetate + H2O -> 4-nitrophenol + acetate (low activity) [Arreguin-Espinosa 2000]; 4-nitrophenyl butyrate + H2O -> 4-nitrophenol + butyrate (low activity) [Arreguin-Espinosa 2000]; 4-nitrophenyl laurate + H2O -> 4-nitrophenol + laurate [Arreguin-Espinosa 2000]; 4-nitrophenyl oleate + H2O -> 4-nitrophenol + oleate [Arreguin-Espinosa 2000]; 4-nitrophenyl palmitate + H2O -> 4-nitrophenol + palmitate (high activity) [Arreguin-Espinosa 2000]; 4-nitrophenyl propionate + H2O -> 4-nitrophenol + propionate [Arreguin-Espinosa 2000]; alpha-naphthyl acetate + H2O -> alpha-naphthol + acetate [Arreguin-Espinosa 2000]; methyl acetate + H2O -> methanol + acetate [Arreguin-Espinosa 2000]; methyl butyrate + H2O -> methanol + butyrate [Arreguin-Espinosa 2000]; methyl laurate + H2O -> methanol + laurate [Arreguin-Espinosa 2000]; methyl oleate + H2O -> methanol + oleate (high activity) [Arreguin-Espinosa 2000]; methyl palmitate + H2O -> methanol + palmitate (high activity) [Arreguin-Espinosa 2000]; methyl propionate + H2O -> methanol + propionate [Arreguin-Espinosa 2000]; methyl stearate + H2O -> methanol + stearate [Arreguin-Espinosa 2000]; olive oil is utilized as substrate with high activity, the enzyme hydrolyzes long-chain fatty acids rather than short-chain fatty acids of 4-nitrophenyl esters and methyl esters, and it hydrolyzes short-chain fatty acids rather than short-shain fatty acids of triglycerides [Arreguin-Espinosa 2000]; tributyrin + H2O -> dibutyrin + butyrate (best substrate) [Arreguin-Espinosa 2000]; trilaurin + H2O -> dilaurin + laurate (high activity) [Arreguin-Espinosa 2000]; triolein + H2O -> diolein + oleate [Arreguin-Espinosa 2000]; tripalmitin + H2O -> dipalmitin + palmitate [Arreguin-Espinosa 2000]; tripropionin + H2O -> dipropionin + propionate [Arreguin-Espinosa 2000]
Metals and ions in Cephaloleia presignis: no metalloenzyme [Arreguin-Espinosa 2000]
Activators (+) in Cephaloleia presignis: not affected by Ca2+, Mn2+, Mg2+, Na+, K+, PMSF, EDTA, all at 1 mM [Arreguin-Espinosa 2000]
Inhibitors (-) in Cephaloleia presignis: Ag+ (complete inhibition, 1 mM) [Arreguin-Espinosa 2000]; Cu2+ (complete inhibition, 1 mM) [Arreguin-Espinosa 2000]; diisopropyl fluorophosphate (complete inhibition, 1 mM) [Arreguin-Espinosa 2000]; Fe2+ (complete inhibition, 1 mM) [Arreguin-Espinosa 2000]; Fe3+ (complete inhibition, 1 mM) [Arreguin-Espinosa 2000]; not affected by Ca2+, Mn2+, Mg2+, Na+, K+, PMSF, EDTA, all at 1 mM [Arreguin-Espinosa 2000]; Zn2+ (complete inhibition, 1 mM) [Arreguin-Espinosa 2000]
Specific activity in Cephaloleia presignis: 13.26 µmol/min/mg (purified enzyme) [Arreguin-Espinosa 2000]
Localisation in Cephaloleia presignis: extracellular (hemolymph) [Arreguin-Espinosa 2000]
Source tissue in Cephaloleia presignis: hemolymph [Arreguin-Espinosa 2000]
Post-translational modification in Cephaloleia presignis: glycoprotein [Arreguin-Espinosa 2000]
Subunits in Cephaloleia presignis: monomer (1 * 31000, SDS-PAGE) [Arreguin-Espinosa 2000]
Molecular weight in Cephaloleia presignis: 29000 Da (gel filtration) [Arreguin-Espinosa 2000]; 31000 Da (1 * 31000, SDS-PAGE) [Arreguin-Espinosa 2000]
pH optimum in Cephaloleia presignis: 7 [Arreguin-Espinosa 2000]
pI in Cephaloleia presignis: 6.9 (isoelectric focusing) [Arreguin-Espinosa 2000]
Purification in Cephaloleia presignis: 20.3fold [Arreguin-Espinosa 2000]
Names used in Cephaloleia presignis: lipase [Arreguin-Espinosa 2000]

Protein in Rhizopus microsporus var. chinensis: studied in [Sun 2008b]
Substrates and products in Rhizopus microsporus var. chinensis: 4-nitrophenyl acetate + H2O -> 4-nitrophenol + acetate [Sun 2008b]; 4-nitrophenyl butyrate + H2O -> 4-nitrophenol + butyrate [Sun 2008b]; 4-nitrophenyl caproate + H2O -> 4-nitrophenol + caproate [Sun 2008b]; 4-nitrophenyl caprylate + H2O -> 4-nitrophenol + caprylate [Sun 2008b]; 4-nitrophenyl laurate + H2O -> 4-nitrophenol + laurate [Sun 2008b]; 4-nitrophenyl palmitate + H2O -> 4-nitrophenol + palmitate (preferred substrate) [Sun 2008b]; 4-nitrophenyl propionate + H2O -> 4-nitrophenol + propionate [Sun 2008b]; 4-nitrophenyl stearate + H2O -> 4-nitrophenol + stearate [Sun 2008b]
Activators (+) in Rhizopus microsporus var. chinensis: Al3+ (SML shows 16% increased activity in the presence of 10 mM Al3+) [Sun 2008b]; K+ (SSL shows 22% increased activity in the presence of 10 mM K+) [Sun 2008b]
Inhibitors (-) in Rhizopus microsporus var. chinensis: Al3+ (SSL shows 67% residual activity in the presence of 10 mM Al3+) [Sun 2008b]; Ca2+ (SSL and SML show 80% and 60% residual activity, respectively, in the presence of 10 mM Ca2+) [Sun 2008b]; Cu2+ (SSL and SML show 5% and 30% residual activity, respectively, in the presence of 10 mM Cu2+) [Sun 2008b]; Fe2+ (SSL and SML show 73% and 18% residual activity, respectively, in the presence of 10 mM Fe2+) [Sun 2008b]; Fe3+ (SSL and SML show 28% and 9% residual activity, respectively, in the presence of 10 mM Fe3+) [Sun 2008b]; Hg2+ (SSL and SML show 7% and 9% residual activity, respectively, in the presence of 10 mM Hg2+) [Sun 2008b]; K+ (SML shows 85% residual activity in the presence of 10 mM Ki+) [Sun 2008b]; Li+ (SSL and SML show 80% and 60% residual activity, respectively, in the presence of 10 mM Li+) [Sun 2008b]; Mg2+ (SSL and SML show 54% and 71% residual activity, respectively, in the presence of 10 mM Mg2+) [Sun 2008b]; Mn2+ (SSL and SML show 80% and 60% residual activity, respectively, in the presence of 10 mM Mn2+) [Sun 2008b]; not affected by 2-mercaptoethanol and EDTA [Sun 2008b]; phenylmethylsulfonyl fluoride (SML shows 32% residual activity in the presence of 10 mM phenylmethylsulfonyl fluoride) [Sun 2008b]; SDS (SDS shows strong inhibitory effect on SSL and SML, leaving residual activity of 43% and 28%, respectively) [Sun 2008b]; Zn2+ (SSL and SML show 76% and 55% residual activity, respectively, in the presence of 10 mM Zn2+) [Sun 2008b]
Specific activity in Rhizopus microsporus var. chinensis: 4.8 µmol/min/mg (crude SSL, at 37°C) [Sun 2008b]; 11.5 µmol/min/mg (crude SML, at 37°C) [Sun 2008b]; 48.8 µmol/min/mg (SML after 4.2fold purification, at 37°C) [Sun 2008b]; 305 µmol/min/mg (SSL after 63.5fold purification, at 37°C) [Sun 2008b]
Subunits in Rhizopus microsporus var. chinensis: monomer [Sun 2008b]
Molecular weight in Rhizopus microsporus var. chinensis: 41000 Da (SML, calculated from amino acid sequence) [Sun 2008b]; 63000 Da (SSL, calculated from amino acid sequence) [Sun 2008b]
pH optimum in Rhizopus microsporus var. chinensis: 8 [Sun 2008b]
pH range in Rhizopus microsporus var. chinensis: 8-10 [Sun 2008b]
Temperature optimum in Rhizopus microsporus var. chinensis: 40 °C [Sun 2008b]
Temperature range in Rhizopus microsporus var. chinensis: 20-60 °C [Sun 2008b]
pH stability in Rhizopus microsporus var. chinensis: 6-9 (more than 80% of the initial activity is conserved at these pHs when incubated at 30°C for 1 h, over 70% of hydrolytic activity is retained at pH 7.0-8.0 for purified SML after 1 h of incubation, the enzyme stability decreases sharply at pH 9.0 and loses 61.7% activity at such pH value, SSL and SML are strongly inhibited by extreme acidic pH (under 5)) [Sun 2008b]
Thermal stability in Rhizopus microsporus var. chinensis: 30-70 °C (SSL shows 57% and 65.2% of its maximum activity at 30°C and 50°C, SML displays approximately 75.9% of its maximal activity at 30°C, SSL retains greater than 80% of the initial activity after 1 h incubation from 30 to 50°C, but the activity is reduced to 44.3% after exposure to 60°C for 1 h, SML is only stable below 40°C, the hydrolytic activity of purified SML decreases dramatically when the temperature increased above 50°C, and 49.7% and 84.1% of the activity is lost at 50 and 60°C after 1 h exposure, SML almost loses all of the original activity at 70°C after 1 h incubation) [Sun 2008b]
Purification in Rhizopus microsporus var. chinensis: ammonium sulfate precipitation, butyl Sepharose column chromatography, and Superdex 75 gel filtration [Sun 2008b]
Names used in Rhizopus microsporus var. chinensis: SML (lipase obtained from submerged fermentation cell culture) [Sun 2008b]; SSL (lipase obtained from solid-state fermentation cell culture) [Sun 2008b]

Protein in Oncorhynchus tshawytscha: Chinook salmon [Kurtovic 2010]
Substrates and products in Oncorhynchus tshawytscha: 4-methylumbelliferyl butyrate + H2O -> 4-methylumbelliferone + butyrate [Kurtovic 2010]; 4-methylumbelliferyl oleate + H2O -> 4-methylumbelliferone + oleate [Kurtovic 2010]; 4-nitrophenyl acetate + H2O -> 4-nitrophenol + acetate [Kurtovic 2010]; 4-nitrophenyl caprate + H2O -> 4-nitrophenol + caprate (best substrate) [Kurtovic 2010]; 4-nitrophenyl caprate + H2O -> 4-nitrophenol + caprate (highest lipase activity is obtained with 0.25 mM of the substrate) [Kurtovic 2010]; 4-nitrophenyl palmitate + H2O -> 4-nitrophenol + palmitate (highest lipase activity is obtained with 0.25 mM of the substrate) [Kurtovic 2010]
Metals and ions in Oncorhynchus tshawytscha: Ca2+ (absolutely necessary both for lipase stability in the gel and for optimum activity, improves the lipase activity approximately 100fold) [Kurtovic 2010]; Mn2+ (143% activity at 10 mM) [Kurtovic 2010]
Activators (+) in Oncorhynchus tshawytscha: not influenced by colipase and potassium iodide [Kurtovic 2010]; sodium cholate (absolutely necessary both for lipase stability in the gel and for optimum activity, 5 mM improves the lipase activity approximately 100fold) [Kurtovic 2010]; taurocholate (absolutely necessary both for lipase stability in the gel and for optimum activity, 10 mM improves the lipase activity approximately 130fold) [Kurtovic 2010]
Inhibitors (-) in Oncorhynchus tshawytscha: Fe2+ (14% residual activity at 10 mM) [Kurtovic 2010]; Hg2+ (complete inhibition at 1 mM) [Kurtovic 2010]; Mg2+ (80% residual activity at 1 mM) [Kurtovic 2010]; NaN3 (75% residual activity at 1 mM) [Kurtovic 2010]; paraoxon [Kurtovic 2010]; phenylmethylsulfonyl fluoride (36% residual activity at 5 mM) [Kurtovic 2010]; Triton X-100 (complete inhibition at 10% (v/v)) [Kurtovic 2010]; Tween 80 (33% residual activity at 10% (v/v)) [Kurtovic 2010]; Zn2+ (51% residual activity at 10 mM) [Kurtovic 2010]
Ki in Oncorhynchus tshawytscha: 0.0028 mM for paraoxon (pH 8.0, 30°C) [Kurtovic 2010]
KM in Oncorhynchus tshawytscha: 0.078 mM for 4-nitrophenyl caprate (pH 8.0, 30°C) [Kurtovic 2010]
Specific activity in Oncorhynchus tshawytscha: 0.36 µmol/min/mg (crude extract, pH 8.0, 30°C) [Kurtovic 2010]; 4.8 µmol/min/mg (after 14fold purification pH 8.0, 30°C) [Kurtovic 2010]
Source tissue in Oncorhynchus tshawytscha: pyloric cecum [Kurtovic 2010]
Subunits in Oncorhynchus tshawytscha: x * 54900, final enzyme form, calculated from SDS-PAGE [Kurtovic 2010]; x * 79600, uncleaved enzyme form, calculated from SDS-PAGE [Kurtovic 2010]
Molecular weight in Oncorhynchus tshawytscha: 54900 Da (x * 54900, final enzyme form, calculated from SDS-PAGE) [Kurtovic 2010]; 79600 Da (x * 79600, uncleaved enzyme form, calculated from SDS-PAGE) [Kurtovic 2010]
pH optimum in Oncorhynchus tshawytscha: 8-8.5 [Kurtovic 2010]
Temperature optimum in Oncorhynchus tshawytscha: 35 °C [Kurtovic 2010]
pI in Oncorhynchus tshawytscha: 5.7 (isoelectric focusing) [Kurtovic 2010]
Organic solvents in Oncorhynchus tshawytscha: Acetone (complete inhibition at 50% (v/v)) [Kurtovic 2010]; hexane (82% residual activity at 100% (v/v)) [Kurtovic 2010]; isooctane (58% residual activity at 100% (v/v)) [Kurtovic 2010]; isopropanol (23% residual activity at 50% (v/v)) [Kurtovic 2010]; Methanol (complete inhibition at 50% (v/v)) [Kurtovic 2010]; n-heptane (95% residual activity at 100% (v/v)) [Kurtovic 2010]
Purification in Oncorhynchus tshawytscha: fractional precipitation with polyethylene glycol 1000, cholate-Affi-Gel 102 affinity chromatography, and Sephacryl S-300 gel filtration [Kurtovic 2010]
Names used in Oncorhynchus tshawytscha: lipase [Kurtovic 2010]

Protein in Oryctolagus cuniculus: studied in [Moreau 1988, Imanaka 1984, Aleman-Gomez 1992]
Natural substrates and products in Oryctolagus cuniculus: the enzyme is involved in the hydrolysis of both acylglycerols and cholesterol esters in lysosomes [Imanaka 1984]
Substrates and products in Oryctolagus cuniculus: tributyrin + H2O -> butyric acid + ? [Moreau 1988]; 4-methylumbelliferyl ester + H2O -> 4-methylumbelliferone + fatty acid (with fatty acids of different length in decreasing order, medium chain, long chains, short chains) [Imanaka 1984]; 4-methylumbelliferyl oleate + H2O -> 4-methylumbelliferone + oleic acid [Imanaka 1984]; cholesterol oleate + H2O -> cholesterol + oleic acid [Imanaka 1984]; diolein + H2O -> oleic acid + ? [Imanaka 1984]; monoolein + H2O -> oleic acid + glycerol [Imanaka 1984]; trioleoylglycerol + H2O -> oleic acid + ? [Imanaka 1984]
Inhibitors (-) in Oryctolagus cuniculus: Cu2+ [Imanaka 1984]; diethyl dicarbonate [Imanaka 1984]; diisopropyl fluorophosphate (weak) [Imanaka 1984]; p-bromophenacyl bromide [Imanaka 1984]; p-chloromercuriphenyl sulfonic acid [Imanaka 1984]; phenylmethylsulfonyl fluoride (weak) [Imanaka 1984]
KM in Oryctolagus cuniculus: 0.03 mM for 4-methylumbelliferyl oleate [Imanaka 1984]; 0.04 mM for cholesterol oleate [Imanaka 1984]; 0.05 mM for triolein [Imanaka 1984]; 0.07 mM for diolein [Imanaka 1984]; 0.2 mM for monoolein [Imanaka 1984]
Specific activity in Oryctolagus cuniculus: 1150 µmol/min/mg [Moreau 1988]; 216 µmol/min/mg [Imanaka 1984]
Localisation in Oryctolagus cuniculus: lysosome [Imanaka 1984]
Source tissue in Oryctolagus cuniculus: gastric fundus [Moreau 1988]; liver [Imanaka 1984]; pancreas [Aleman-Gomez 1992]
Post-translational modification in Oryctolagus cuniculus: side-chain modification (the enzyme contains 17-18% carbohydrate) [Moreau 1988]; side-chain modification (hydrophobic glycoprotein with variations in its carbohydrate chains) [Imanaka 1984]
Subunits in Oryctolagus cuniculus: x * 49000, SDS-PAGE [Moreau 1988]; monomer (1 * 42000, SDS-PAGE) [Imanaka 1984]
Molecular weight in Oryctolagus cuniculus: 49000 Da (x * 49000, SDS-PAGE) [Moreau 1988]; 40000 Da (gel filtration) [Imanaka 1984]; 42000 Da (1 * 42000, SDS-PAGE) [Imanaka 1984]
pH optimum in Oryctolagus cuniculus: 4 (long-chain triacylglycerols as substrate) [Moreau 1988]; 4.3 (hydrolysis of cholesterol oleate) [Imanaka 1984]; 4.5 (hydrolysis of triolein, diolein or monoolein) [Imanaka 1984]; 5 (hydrolysis of 4-methylumbelliferyl oleate) [Imanaka 1984]
Thermal stability in Oryctolagus cuniculus: 45 °C (10 min, 50% inactivation) [Imanaka 1984]
Storage in Oryctolagus cuniculus: -70°C, in presence of 40% v/v ethylene glycol and 5 mM mercaptoethanol, stable for at least 1 month [Imanaka 1984]

Protein in Bos taurus: calf [Bernbäck 1985]; studied in [Galatioto 1993, Dolinsky 2004]; PNPLA2 (Q2KI18) [Clarenbach 2007]
Natural substrates and products in Bos taurus: the enzyme is involved in basal lipolysis of storage triacylglycerides, and hormonally as well as developmentally regulated, physiological functions, role in apoB-containing lipoprotein assembly in the endoplasmic reticulum, overview [Dolinsky 2004]; diacylglycerol lipase may regulate protein kinase C activity and 2-arachidonoyl-sn-glycerol levels by rapidly altering the intracellular concentration of diacylglycerols [Clarenbach 2007]
Substrates and products in Bos taurus: trioleoylglycerol + H2O -> oleic acid + ? [Galatioto 1993]; 1,2-didecanoyl-1-thioglycerol + H2O -> ? [Clarenbach 2007]; 1-stearoyl-2-arachidonoyl-sn-glycerol + H2O -> ? [Clarenbach 2007]; 1,2-diacyl-sn-glycerols are the preferred substrates over 1,3-diacyl-sn-glycerols. The enzyme hydrolyzes stearate in preference to palmitate from the sn-1-position of 1,2-diacyl-sn-glycerols. 1-O-alkyl-2-acyl-sn-glycerols are not a substrate for the enzyme [Clarenbach 2007]
Inhibitors (-) in Bos taurus: 1,6-di[O-(carbamoyl)cyclohexaneoxim]hexane (i.e. RG 80267) [Galatioto 1993]
KM in Bos taurus: 0.33 mM for trioleoylglycerol [Galatioto 1993]; 0.038 mM for 1,2-didecanoyl-1-thioglycerol (37°C, pH 7.4) [Clarenbach 2007]; 0.055 mM for 1-stearoyl-2-arachidonoyl-sn-glycerol (37°C, pH 7.4) [Clarenbach 2007]; 0.063 mM for 1-stearoyl-2-arachidonoyl-sn-glycerol (37°C, pH 7.4) [Clarenbach 2007]
Specific activity in Bos taurus: 68 µmol/min/mg [Bernbäck 1985]
Localisation in Bos taurus: plasma membrane [Galatioto 1993]; endoplasmic reticulum [Dolinsky 2004]; lipid droplet [Dolinsky 2004]; microsome [Dolinsky 2004, Clarenbach 2007]
Source tissue in Bos taurus: pharyngeal mucosa [Bernbäck 1985]; adrenal medulla [Galatioto 1993]; chromaffin cell [Galatioto 1993]; adipocyte (hormone-sensitive lipase, lipolysis of storage triacylglycerides) [Dolinsky 2004]; liver [Dolinsky 2004]; tissue-specific functions, expression is developmentally regulated, detailed overview [Dolinsky 2004]; brain [Clarenbach 2007]
Post-translational modification in Bos taurus: side-chain modification (10% carbohydrate, hexosamine is predominantly N-acetylglucosamine) [Bernbäck 1985]; phosphoprotein (phosphorylation by cAMP-dependent protein kinase results in a three-fold increase in catalytic thrpoughput) [Clarenbach 2007]
Subunits in Bos taurus: monomer (1 * 55000, SDS-PAGE) [Bernbäck 1985]; x * 27000, SDS-PAGE [Clarenbach 2007]
Molecular weight in Bos taurus: 44000-48000 Da (gel filtration) [Bernbäck 1985]; 55000 Da (1 * 55000, SDS-PAGE) [Bernbäck 1985]; 27000 Da (x * 27000, SDS-PAGE) [Clarenbach 2007]
pH optimum in Bos taurus: 4.3 (enzyme from plasma membrane) [Galatioto 1993]
Names used in Bos taurus: hormone-sensitive lipase [Dolinsky 2004]; HSL [Dolinsky 2004]; TGH [Dolinsky 2004]; triacylglycerol hydrolase [Dolinsky 2004]; diacylglycerol lipase [Clarenbach 2007]

References:
[Moreau 1988] Moreau, H.; Gargouri, Y.; Lecat, D.; Junien, J.L.; Verger, R. Purification, characterization and kinetic properties of the rabbit gastric lipase (1988), Biochim. Biophys. Acta, 960, 286-293.
[Bernbäck 1985] Bernbäck, S.; Hernell, O.; Bläckberg, L. Purification and molecular characterization of bovine pregastric lipase (1985), Eur. J. Biochem., 148, 233-238.
[Imanaka 1984] Imanaka, T.; Amanuma-Muto, K.; Ohkuma, S.; Takano, T. Characterization of lysosomal acid lipase purified from rabbit liver (1984), J. Biochem., 96, 1089-1101.
[Galatioto 1993] Galatioto, L.E.; Zahler, P. Characterization of a triacylglycerol lipase that liberates arachidonic acid from bovine chromaffin cells during secretion (1993), J. Neurochem., 60, 32-39.
[Aleman-Gomez 1992] Aleman-Gomez, J.A.; Colwell, N.S.; Sasser, T.; Kumar, V.B. Molecular cloning and characterization of rabbit pancreatic triglyceride lipase (1992), Biochem. Biophys. Res. Commun., 188, 964-971.
[Arreguin-Espinosa 2000] Arreguin-Espinosa, R.; Arreguin, B.; Gonzalez, C. Purification and properties of a lipase from Cephaloleia presignis (Coleoptera, Chrysomelidae) (2000), Biotechnol. Appl. Biochem., 31, 239-244.
[Fernandez 2004] Fernandez, J.; Mohedano, A.F.; Fernandez-Garcia, E.; Medina, M.; Nunez, M. Purification and characterization of an extracellular tributyrin esterase produced by a cheese isolate, Micrococcus sp. INIA 528 (2004), Int. Dairy J., 14, 135-142.
[Dolinsky 2004] Dolinsky, V.W.; Gilham, D.; Alam, M.; Vance, D.E.; Lehner, R. Triacylglycerol hydrolase: role in intracellular lipid metabolism (2004), Cell. Mol. Life Sci., 61, 1633-1651.
[Clarenbach 2007] Clarenbach, J.J.; Vega, G.L.; Adams-Huet, B.; Considine, R.V.; Ricks, M.; Sumner, A.E. Variability in postheparin hepatic lipase activity is associated with plasma adiponectin levels in African Americans (2007), J. Investig. Med., 55, 187-194.
[Sun 2008b] Sun, S.Y.; Xu, Y. Membrane-bound synthetic lipase specifically cultured under solid-state fermentation and submerged fermentation by Rhizopus chinensis: A comparative investigation (2008), Bioresour. Technol., 100, 1336-1342.
[Chakraborty 2008a] Chakraborty, K.; Raj, R.P. An extra-cellular alkaline metallolipase from Bacillus licheniformis MTCC 6824: Purification and biochemical characterization (2008), Food Chem., 109, 727-736.
[Chakraborty 2008b] Chakraborty, K.; Paulraj, R. Enrichment of eicosapentaenoic acid from sardine oil with Delta5-olefinic bond specific lipase from Bacillus licheniformis MTCC 6824 (2008), J. Agric. Food Chem., 56, 1428-1433.
[Dheeman 2011] Dheeman, D.S.; Henehan, G.T.; Frias, J.M. Purification and properties of Amycolatopsis mediterranei DSM 43304 lipase and its potential in flavour ester synthesis (2011), Biores. Technol., 102, 3373-3379.
[Kurtovic 2010] Kurtovic, I.; Marshall, S.N.; Zhao, X.; Simpson, B.K. Purification and properties of digestive lipases from Chinook salmon (Oncorhynchus tshawytscha) and New Zealand hoki (Macruronus novaezelandiae) (2010), Fish Physiol. Biochem., 36, 1041-1060.